Pathway: CTP biosynthesis via de novo pathway
Organism: Acidothermus cellulolyticus (strain ATCC 43068 / DSM 8971 / 11B)

Class: Pyrimidine metabolism

Sub-pathway: UDP from UMP (UMPK route)
Step 1 of 1: Uridylate kinase, gene pyrH (Acel_1540), UniProt A0LV52, EC 2.7.4.22
  UMP + ATP = UDP + ADP [RHEA:24400]
  Regulation: Inhibited by UTP.
  Location: Cytoplasm
  Evidence for the pathway: by sequence model

Sub-pathway: CTP from UDP
Step 2 of 2: CTP synthase, gene pyrG (Acel_1243), UniProt A0LUA5, EC 6.3.4.2
  UTP + L-glutamine + ATP + H2O = CTP + L-glutamate + ADP + phosphate + 2 H(+) [RHEA:26426]
  L-glutamine + H2O = L-glutamate + NH4(+) [RHEA:15889]
  UTP + NH4(+) + ATP = CTP + ADP + phosphate + 2 H(+) [RHEA:16597]
  Regulation: Allosterically activated by GTP, when glutamine is the substrate; GTP has no effect on the reaction when ammonia is the substrate. The allosteric effector GTP functions by stabilizing the protein conformation that binds the tetrahedral intermediate(s) formed during glutamine hydrolysis. Inhibited by the product CTP, via allosteric rather than competitive inhibition.
  Function: Catalyzes the ATP-dependent amination of UTP to CTP with either L-glutamine or ammonia as the source of nitrogen. Regulates intracellular CTP levels through interactions with the four ribonucleotide triphosphates.
  Evidence for the pathway: by sequence model
